metalloprotease secretion protein (hasE, PA3405)

Organism: Pseudomonas aeruginosa PAO1
Location: Cytoplasmic Membrane
General function: secretion, transmembrane transport, protein transport, protein secretion